Regulon: EFG1 regulon (part 5 of 9)
Species: Candida albicans SC5314
Database: YEASTRACT+
Systematic name: CR_07890W_A
Product: KilA-N domain-containing central transcriptional regulator EFG1
Targets: 6173 genes: 676 with DNA binding evidence, 6166 with expression evidence, 669 with both
Sign: positive means that the factor raises the gene's expression

C7_00190W_A, C7_00310C_A, C7_00330C_A, C7_00430W_A, C7_00490C_A, C7_00500W_A, C7_00770W_A, C7_00780W_A, C7_01030C_A, C7_01100C_A, MDM12, C7_01210C_A, FMP28, QCE1, C7_01400C_A, SPC72, C7_01670W_A, C7_01680C_A, C7_01940C_A, C7_01950W_A, C7_02160W_A, C7_02210W_A, C7_02260W_A, C7_02310C_A, C7_02340C_A,
C7_02350C_A, C7_02540W_A, C7_02920W_A, C7_03140W_A, C7_03150W_A, C7_03160W_A, C7_03310W_A, C7_03480W_A, C7_03500W_A, C7_03580C_A, C7_03590C_A, C7_03620C_A, C7_03730C_A, C7_03760W_A, C7_03850W_A, C7_03890C_A, C7_04140C_A, CAS4, CAS5, CAT1, CAT2, CAT8, CCC1, CCN1, CDC13,
CDC46, CDC47, CDC5, CDC54, CDC6, CDG1, CDL1, CDR3, CEF1, CEK1, CHK1, CHL4, CHO1, CHO2, CHR1, CHS2, CHT1, CHT3, CIC1, CKA2, CPH2, CPP1, CRD2, CRH11, CR_00010C_A,
CR_00040C_A, CR_00160C_A, CR_00290W_A, CR_00310C_A, CR_00380W_A, CR_00420W_A, CR_00460C_A, CR_00670C_A, CR_00810W_A, CR_00870C_A, CR_00910W_A, CR_01020C_A, CR_01410C_A, CR_01570W_A, CR_01600C_A, PRP24, CR_01710W_A, CR_01950W_A, CR_02030C_A, CR_02100C_A, FRK1, CR_02420W_A, CR_02470W_A, CR_02550C_A, CR_02590C_A,
CR_02680W_A, CR_02780W_A, CR_03200C_A, CR_03220C_A, CR_03340C_A, CR_03360W_A, CR_03480W_A, CR_03660C_A, CR_03700C_A, CR_03710C_A, CR_03780C_A, CR_03840C_A, CR_03940W_A, CR_03980W_A, CR_04110W_A, CR_04160C_A, CR_04170W_A, CR_04240C_A, CR_04310C_A, CR_04560C_A, CR_04710W_A, INO80, CR_04770C_A, CR_04830C_A, CR_04870C_A,
CR_04940W_A, CR_05140W_A, CR_05350W_A, CR_05360C_A, CR_05580C_A, CR_05640C_A, CR_05860W_A, CR_05880W_A, CR_06310W_A, CR_06380C_A, CR_06450W_A, SPC97, CR_06790C_A, CR_06840W_A, CR_06980W_A, CR_06990W_A, CR_07110C_A, CR_07230W_A, CR_07250C_A, CR_07310W_A, CR_07480W_A, CR_07540C_A, FUN30, CR_07640C_A, CR_07660C_A,
CR_07680C_A, CR_07690W_A, CR_07700W_A, CR_07740W_A, DBP6, CR_07820W_A, CR_07870W_A, CR_08110W_A, CR_08200C_A, CR_08270W_A, CR_08310C_A, CR_08450C_A, CR_08470W_A, CR_08580C_A, CR_08620C_A, CR_08670C_A, CR_08830W_A, CR_08920W_A, CR_08940W_A, SLP3, CR_09050C_A, CR_09060W_A, CR_09070C_A, CR_09100C_A, CR_09410W_A,
CR_09660W_A, CR_09750C_A, CR_09800C_A, CR_09810W_A, CR_10180W_A, CR_10260W_A, CR_10410C_A, CR_10440W_A, CR_10470C_A, CR_10630W_A, CR_10640W_A, CSE4, CSH1, CSI2, CSP2, CSR1, CTA26, CTF5, CTR2, CUP2, CWC22, CYB2, DAD1, DAD2, DAG7,
DAL52, DAL81, DAM1, DBF4, DBP2, DBP3, DBP7, DBP8, DFG10, DFI1, DFR1, DIM1, DIP2, DLH1, DOT4, DPP2, DPP3, DRS1, DSE1, DUR4, DYN1, ECI1, ECM1, ECM22, ECM33,
ECM331, ECM42, EFG1, EHD3, ELA1, ENA2, ENA21, ENG1, ENP1, ENP2, ERB1, ERD1, ERO1, ESC4, ESP1, EXG2, EXM2, FAA2-1, FAA2-3, FAB1, FAD3, FAS1, FBP1, FCR3, FDH1,
FEN1, FGR10, FGR15, FGR16, FGR2, FGR22, FGR3, FGR38, FGR41, FGR47, FGR50, FGR6-1, FGR6-10, FGR6-3, FGR6-4, FHL1, FLC2, FLC3, FMO1, FMO2, FOX2, FOX3, FTR2, FUN31, FYV5,
GAP2, GAP4, GCN2, GCN5, GIG1, GIN1, GIN4, GIR2, GIT1, GLG2, GPD2, GPI8, GTT11, GTT13, GUP1, GUT1, GZF3, HAP2, HAP31, HBR3, HCA4, HCM1, HEM3, HFL2, HGT1,
HGT10, HGT13, HGT14, HGT17, HGT19, HGT2, HGT5, HIT1, HMG1, HMX1, HNM1, HOL4, HPA2, HPC2, HPD1, HSP31, HST1, HST3, HSX11, HUT1, HYR1, ICL1, IDP2, IFA21, IFD3,
IFD6, IFH1, IFI3, IMP4, INO1, INO2, INT1, IPL1, IPT1, IRA2, IRE1, IRR1, IRS4, ISA1, ISC1, ISU1, ISW2, JIP5, KAR3, KEX2, KIP1, KIP4, KNS1, KRE1, KRR1,
KTI11, KTI12, LDG3, LEU5, LIP4, LPG20, LRG1, LSC1, LSC2, LTV1, MAC1, MAD2, MAK16, MAK21, MAK5, MAL2, MCD1, MCD4, MCM2, MCM3, MCM6, MDM10, MDM34, MDN1, MEA1,
MEC1, MET3, MEU1, MFG1, MLH1, MNN11, MNN2, MNN23, MNS1, MON2, MPP10, MPS1, MRR1, MRT4, MRV2, MRV3, MRV5, MSB2, MSH2, MSH6, MSS11, MTG1, MTG2, MTO1, MUB1,
MUP1, MYO2, NAG1, NAG3, NAG4, NAN1, NAR1, NBP2, NCS2, NDT80, NGT1, NIK1, NIP100, NIP7, NIT2, NMA111, NMD3, NOC4, NOG1, NOG2, NOP13, NOP14, NOP15, NOP4, NOP6,
NOP8, NOT4, NRM1, NSA1, NSA2, NUF2, OFI1, OGG1, OP4, OPT2, OPT3, OPT4, OPY2, ORC3, OSH3, PBR1, PCL2, PDC12, PDX1, PEA2, PEP1, PES1, PET127, PEX11, PEX13,
PEX4, PEX6, PEX8, PGA1, PGA11, PGA13, PGA17, PGA23, PGA26, PGA27, PGA30, PGA31, PGA32, PGA34, PGA37, PGA38, PGA4, PGA45, PGA48, PGA5, PGA50, PGA54, PGA55, PHO100, PHO13,
PHO8, PHO89, PHR1, PIF1, PIR1, PLC2, PMC1, PMS1, POL1, POL3, POL32, POP3, POP4, POT1, POX1-3, PPH3, PPT1, PRI2, PRN1, PRN3, PRN4, PRP3, PRP45, PRP5, PRS5,
PSA2, PSF3, PSY2, PTH2, PUT3, PWP1, PWP2, PXP2, PZF1, RAD50, RAD59, RAM2, RAT1, RAX1, RAX2, RBE1, RCL1, REI1, REV3, REX3, RFG1, RFX2, RGS2, RGT1, RHB1,
RHD3, RHO2, RIB1, RIM2, RKI1, RLI1, RLM1, RLP24, RMP1, RMS1, RMT2, RNR3, RNY11, ROA1, ROT2, RPB11, RPC10, RPC53, RPD3, RPF1, RPF2, RPP1, RRN11, RRNL, RRP15,
RRP42, RRP6, RRP8, RRP9, RRS1, RSM22, RTG3, SAC7, SAM50, SAP1, SAP10, SAP2, SAP5, SAP7, SAP8, SAS10, SAS2, SCH9, SCW11, SDA1, SDC1, SEC1, SEC34, SEC62, SEF2,
SEN1, SEN2, SET1, SFI1, SFL1, SFL2, SFU1, SGD1, SIM1, SKN1, SKN7, SKP1, SLD5, SLU7, SMC3, SMC4, SMC5, SMD3, SMM1, SMP3, SNG3, SNM1, SNR52, SNT1, SNU114,
SOD1, SOF1, SOG2, SOH1, SOL1, SPB1, SPB4, SPC19, SPC3, SPC34, SPC98, SPE2, SPO1, SPO7, SPS20, SPT10, SPT14, SRD1, SSF1, SSP96, SSU1, SSU81, STE13, STE2, STE3,
STT4, SUL2, SUT1, SWD3, SWE1, SWI6, SYG1, TBF1, TCC1, TEC1, TEN1, TFB3, TKL1, TLG2, TLO1, TNA1, TOM1, TOP2, TOS4, TPK1, TPT1, TRA1, TRK1, TRM1, TRM2,
TRY2, TSM1, TSR1, TSR2, UBC15, UBI4, UGA1, ULP3, USO5, UTP15, UTP18, UTP20, UTP21, UTP4, UTP8, VCX1, VID21, VPS15, VPS33, VPS34, VPS41, WBP1, WOR1, WOR2, WOR3,
XOG1, YBL053, YBP1, YCF1, YCG1, YHB1, YHB5, YKU80, YMX6, YOX1, YPD1, YTM1, YVH1, ZCF14, ZCF17, ZCF22, ZCF25, ZCF28, ZCF29, ZCF30, ZCF31, ZCF32, ZCF38, ZCF39, ZCF4,
ZCF6, ZCF8, tR(CCG)1

RNA-seq analysis - WT vs TF Deletion (indirect evidence; PMID 33168610). Strain SN250. Condition: Overnight cultures were 1:50 diluted into YPD medium. After incubation at 30°C for 4 h, cells were treated with 125 ng/ml of caspofungin for 2 h, harvested, and stored at −80°C. Transcription factor gene deletion. Genes negatively regulated (1385):
ACH1, ACS2, ADE5,7, ADH2, ADH3, ADH4, AFG1, AGT1, AGE1, ALD5, ALG9, ALK2, ALK8, ALP1, ALS7, AMO1, AMO2, AOX2, APC1, APE3, APG7, APN2, APR1, AQY1, ARF1,
ARG2, ARG81, ARL3, ARO9, ARP8, ARX1, ASH2, ASK1, ASR3, ATC1, ATG1, ATG15, ATG9, ATO1, ATO10, ATO2, ATX1, AUT7, AVT4, AXL1, BAS1, BBC1, BET4, BFA1, BLM3,
BMS1, BMT3, BMT7, BNI1, BNI4, BPH1, BRN1, BUB1, BUD20, BUD5, BUD6, BUR2, C1_00090W_A, C1_00100C_A, C1_00160C_A, C1_00200C_A, C1_00310W_A, C1_00370W_A, NAA25, C1_00410C_A, ATG18, C1_00470C_A, C1_00530C_A, C1_00540C_A, C1_00570C_A,
C1_00580W_A, C1_00790W_A, C1_00830W_A, C1_00860W_A, GEM1, TRI1, C1_00920W_A, ORC6, KRP1, C1_01080W_A, C1_01150C_A, C1_01160C_A, C1_01210W_A, C1_01220C_A, C1_01290C_A, C1_01400C_A, C1_01470W_A, C1_01490W_A, C1_01530C_A, C1_01540W_A, C1_01590C_A, C1_01610C_A, C1_01620C_A, C1_01630W_A, C1_01710W_A,
C1_01720C_A, C1_01750W_A, NRI2, C1_01820C_A, C1_01840C_A, C1_01850C_A, C1_01860W_A, C1_01890C_A, C1_01910W_A, C1_01930W_A, C1_01950C_A, C1_02000W_A, C1_02040C_A, C1_02090C_A, C1_02100W_A, C1_02210W_A, C1_02220C_A, C1_02270C_A, C1_02370C_A, C1_02380C_A, C1_02390W_A, C1_02410C_A, C1_02440C_A, C1_02450C_A, C1_02470W_A,
C1_02490C_A, MNN44, PMP5, C1_02730W_A, C1_02740C_A, RSC2, C1_02830W_A, C1_02900C_A, ATG17, C1_02940C_A, C1_02950W_A, C1_02960C_A, C1_03040W_A, C1_03050W_A, TCB3, C1_03120W_A, C1_03140W_A, C1_03170C_A, C1_03260W_A, C1_03270W_A, ARP7, C1_03330C_A, C1_03410W_A, C1_03440C_A, SIP3,
C1_03460C_A, C1_03630W_A, C1_03690W_A, C1_03720C_A, C1_03790C_A, C1_03830C_A, C1_03840W_A, C1_03870C_A, CIS308, C1_03920C_A, NUE2, C1_03990W_A, C1_04040C_A, C1_04120C_A, C1_04150C_A, C1_04180W_A, C1_04220C_A, C1_04490W_A, C1_04530C_A, C1_04560W_A, C1_04590W_A, NEO1, C1_04640W_A, C1_04710C_A, C1_04780C_A,
C1_04790W_A, C1_04840C_A, C1_04860W_A, C1_04930C_A, C1_04940C_A, C1_04990C_A, C1_05010C_A, C1_05120W_A, C1_05160C_A, C1_05190C_A, C1_05230W_A, C1_05250W_A, C1_05270C_A, C1_05280W_A, C1_05320C_A, C1_05330C_A, C1_05360C_A, C1_05370C_A, C1_05380C_A, C1_05390C_A, C1_05420W_A, C1_05440C_A, C1_05450W_A, C1_05540C_A, C1_05550C_A,
C1_05630C_A, C1_05650W_A, C1_05660C_A, C1_05690C_A, C1_05740C_A, C1_05750C_A, RSC9, C1_05800C_A, C1_05830W_A, C1_05900W_A, C1_05920W_A, C1_05930C_A, C1_05950C_A, C1_05980W_A, C1_06070W_A, SKY1, C1_06200W_A, C1_06250W_A, C1_06270W_A, C1_06320W_A, C1_06340W_A, C1_06350W_A, C1_06360W_A, C1_06380C_A, C1_06400C_A,
C1_06420C_A, C1_06440C_A, C1_06500W_A, C1_06510C_A, C1_06530C_A, C1_06540C_A, C1_06590C_A, C1_06630W_A, C1_06670W_A, KIN28, C1_06750W_A, C1_06760C_A, C1_06770W_A, C1_06820W_A, C1_06830W_A, C1_06910C_A, C1_06970C_A, C1_06980C_A, C1_07010W_A, C1_07050C_A, C1_07060C_A, RTT102, C1_07150W_A, C1_07210C_A, C1_07220W_A,
C1_07260C_A, C1_07320W_A, C1_07340W_A, C1_07360W_A, C1_07390W_A, C1_07440W_A, C1_07490C_A, C1_07560W_A, C1_07650W_A, C1_07780W_A, C1_07790C_A, C1_07810C_A, ECO1, C1_07850C_A, C1_07860W_A, C1_07920W_A, C1_07940W_A, C1_07960W_A, C1_07980C_A, C1_07990C_A, C1_08110W_A, C1_08140W_A, C1_08150C_A, SFH1, OSH2,
C1_08390C_A, C1_08440C_A, C1_08470W_A, YPK1, PRP11, C1_08700W_A, C1_08770W_A, C1_08780W_A, C1_08840W_A, C1_08860C_A, C1_08890C_A, C1_08900W_A, PPR13, C1_08970W_A, C1_09000W_A, C1_09070W_A, C1_09240C_A, C1_09280W_A, C1_09310C_A, C1_09320C_A, C1_09330W_A, C1_09340C_A, EFR3, C1_09390W_A, C1_09440W_A,
C1_09520C_A, C1_09570W_A, C1_09650W_A, C1_09710C_A, C1_09780C_A, C1_09790C_A, C1_09840C_A, C1_09940W_A, C1_10060C_A, C1_10120C_A, C1_10130W_A, C1_10140C_A, C1_10200C_A, C1_10230C_A, C1_10250C_A, C1_10310W_A, C1_10360C_A, C1_10420C_A, C1_10440W_A, GPC1, C1_10510W_A, C1_10540C_A, C1_10570C_A, C1_10580C_A, C1_10590W_A,
C1_10630C_A, TCB1, C1_10880W_A, C1_10890C_A, C1_10910C_A, C1_10920W_A, C1_10950C_A, C1_10960W_A, C1_10970W_A, C1_10980W_A, C1_11000C_A, C1_11010C_A, C1_11020W_A, C1_11090C_A, C1_11140W_A, C1_11160C_A, C1_11200W_A, C1_11250W_A, C1_11300C_A, C1_11320C_A, C1_11370C_A, C1_11410C_A, C1_11430W_A, C1_11510C_A, C1_11560C_A,
C1_11610C_A, C1_11620W_A, C1_11670W_A, YSF3, C1_11690W_A, CIS312, C1_11730W_A, C1_11780W_A, C1_11790W_A, C1_11850W_A, C1_11890W_A, C1_11900C_A, C1_11930W_A, C1_11940C_A, C1_12060C_A, C1_12110C_A, POM1, C1_12150C_A, C1_12250C_A, C1_12350W_A, C1_12370W_A, C1_12430W_A, C1_12440W_A, C1_12470W_A, C1_12480W_A,
C1_12530C_A, C1_12570C_A, C1_12580W_A, C1_12670C_A, C1_12680W_A, C1_12700W_A, C1_12710C_A, C1_12750C_A, C1_12820C_A, C1_12860C_A, C1_12870C_A, C1_12880C_A, C1_12900W_A, C1_12910W_A, C1_12920C_A, C1_12950W_A, C1_12990W_A, C1_13030C_A, C1_13040C_A, C1_13130C_A, C1_13180W_A, C1_13280C_A, CGA1, C1_13330C_A, C1_13430C_A,
C1_13490C_A, C1_13500C_A, C1_13560W_A, C1_13590W_A, C1_13600W_A, C1_13650C_A, C1_13720W_A, C1_13810W_A, C1_13820C_A, SMF13, ZMS1, C1_14030W_A, APL1, C1_14050C_A, C1_14080W_A, C1_14170W_A, C1_14180W_A, C1_14190C_A, C1_14200W_A, RSC8, C1_14250C_A, C1_14270W_A, C1_14310W_A, C1_14330W_A, AEP3,
C1_14430C_A, C1_14450C_A, RPN11, C1_14470W_A, C1_14480W_A, C1_14500C_A, C1_14580C_A, C2_00550W_A, C2_00690W_A, C2_00760C_A, C2_00770W_A, C2_01240C_A, C2_01420C_A, C2_01450C_A, C2_01630W_A, C2_02390W_A, C2_02550C_A, C2_02570W_A, C2_02580W_A, C2_02630W_A, C2_03110W_A, MNN41, C2_03760C_A, C2_03890W_A, C2_04110W_A,
C2_04500W_A, C2_05830C_A, C2_05860C_A, C2_06440C_A, SKY2, C2_06610C_A, C2_06630C_A, C2_06650C_A, C2_06930C_A, C2_07180W_A, C2_07270W_A, C2_07280W_A, C2_07370W_A, C2_07410W_A, C2_07430C_A, C2_07440C_A, C2_07580W_A, C2_07640W_A, C2_08260W_A, C2_08320C_A, C2_08350C_A, C2_08580W_A, C2_09100C_A, C2_09620W_A, C2_09820W_A,
C2_09850C_A, C2_10070W_A, MET32, C2_10300C_A, C2_10790C_A, C2_10810W_A, C3_00030C_A, C3_00100W_A, C3_00170C_A, C3_00190W_A, C3_00210C_A, C3_00380C_A, C3_00660W_A, C3_01020W_A, C3_01060W_A, C3_01230C_A, C3_01430W_A, C3_01540W_A, SCM3, C3_01970C_A, PSP2, C3_02330C_A, C3_02660W_A, C3_02750W_A, C3_02760C_A,
C3_02790W_A, C3_02870C_A, C3_02890C_A, C3_02910W_A, C3_02980C_A, C3_02990C_A, C3_03000W_A, C3_03230C_A, C3_03440C_A, C3_03570C_A, C3_03860W_A, C3_04120C_A, C3_04150W_A, C3_04230W_A, C3_04350C_A, C3_04410C_A, C3_04450C_A, C3_04510W_A, C3_04540C_A, C3_04690C_A, C3_04700W_A, C3_04730C_A, C3_04740C_A, C3_05160C_A, C3_05250C_A,
C3_05380W_A, C3_05850W_A, C3_06140W_A, C3_06160C_A, C3_06370C_A, C3_06390W_A, C3_06530W_A, C3_06660C_A, C3_06760W_A, IML3, C3_06940W_A, C3_06950W_A, C3_07070C_A, C3_07110W_A, C3_07120W_A, C3_07140C_A, C3_07350W_A, C3_07460W_A, EVP1, C3_07540C_A, C3_07550C_A, HIR3, C3_07760C_A, C4_00080C_A, C4_01240C_A,
C4_01340W_A, C4_01420W_A, C4_01570C_A, C4_01640C_A, C4_01800W_A, C4_01860C_A, HQD2, C4_02330C_A, C4_02920W_A, C4_03000C_A, DNF3, C4_03490C_A, C4_03500C_A, C4_03580W_A, C4_03710C_A, C4_03860C_A, C4_03950C_A, C4_03990C_A, C4_04010W_A, C4_04110W_A, C4_04180C_A, C4_04230W_A, C4_04250W_A, C4_04400C_A, C4_05340W_A,
C4_05350W_A, C4_05440C_A, C4_05590W_A, C4_05730W_A, C4_05980C_A, MZT1, C4_06090C_A, NUM11, C4_06370C_A, SYF1, C4_06440C_A, C4_06910W_A, C4_07020C_A, C4_07040W_A, C4_07080C_A, BRR2, C4_07260W_A, C5_00230C_A, C5_00310C_A, C5_00330C_A, EIP1, C5_00380W_A, C5_00510W_A, C5_00530W_A, C5_01430C_A,
C5_01560C_A, C5_02350C_A, C5_02680W_A, C5_02780W_A, C5_02850W_A, C5_03000C_A, RUT1, C5_03210C_A, C5_03450W_A, C5_03460C_A, C5_03480C_A, C5_03650C_A, C5_03710C_A, C5_03730W_A, C5_03740W_A, C5_03770C_A, C5_03780C_A, CWC25, C5_04140W_A, C5_04260W_A, C5_04380C_A, C5_04390C_A, C5_04690C_A, C5_04940W_A, C5_04960W_A,
C5_04990W_A, C5_05060C_A, C6_00230W_A, C6_00250W_A, C6_00400C_A, C6_00730W_A, C6_00980C_A, C6_01360W_A, C6_01450C_A, C6_01490C_A, GBU1, C6_01870C_A, CMI1, C6_02110W_A, C6_02280W_A, C6_02300C_A, C6_02450W_A, C6_02480W_A, C6_02790C_A, C6_02930W_A, C6_02990W_A, C6_03310W_A, C6_03370W_A, C6_03420W_A, C6_03530C_A,
PHO80, C6_04240W_A, C6_04650W_A, C7_00190W_A, C7_00430W_A, C7_00770W_A, C7_00880C_A, MSC3, C7_01100C_A, C7_01150W_A, MDM12, C7_01400C_A, C7_01680C_A, C7_01940C_A, C7_01950W_A, C7_02010C_A, C7_02130W_A, C7_02250W_A, C7_02260W_A, C7_02280W_A, C7_02920W_A, C7_03030W_A, C7_03140W_A, C7_03150W_A, C7_03160W_A,
C7_03280C_A, C7_03310W_A, C7_03480W_A, C7_03500W_A, C7_03580C_A, C7_03730C_A, C7_03760W_A, C7_03860W_A, C7_04160W_A, CAN3, CAR1, CAR2, CAS1, CAS4, CAT1, CAT8, CBF1, CCH1, CDC12, CDC13, CDC14, CDC27, CDC3, CDC42, CDC48,
CDC54, CDC6, CDG1, CDR4, CEF1, CFL5, CHK1, CHL4, CHR1, CHT1, CHT3, CIRT4B, CIS2, CLA4, CLB4, CM_00220W, CNS1, CPH1, CPP1, CRG1, CRH12, CRP1, CR_00010C_A, CR_00060C_A, CR_00160C_A,
NGS1, CR_00310C_A, CR_00460C_A, VHR1, CR_00750C_A, CR_00910W_A, CR_01070W_A, CR_01220W_A, NNF1, CR_01630C_A, ACU1, PRP24, CR_01780W_A, BIO4, CR_02440W_A, CR_02510W_A, CR_02800C_A, CR_03020C_A, CR_03220C_A, CR_03360W_A, CR_03440W_A, CR_03480W_A, CR_03590C_A, CR_03690W_A, CR_03700C_A,
CR_03710C_A, CR_03780C_A, CR_03940W_A, CR_04110W_A, CR_04280C_A, CR_04310C_A, CR_04820W_A, CR_04830C_A, CR_04870C_A, CR_05350W_A, CR_05360C_A, CR_05540C_A, CR_05580C_A, CR_05770W_A, CR_06380C_A, CR_06600C_A, SPC97, CR_06920W_A, CR_06980W_A, CR_06990W_A, CR_07310W_A, CR_07540C_A, FUN30, CR_07680C_A, CR_07740W_A,
CR_07820W_A, CR_07830C_A, CR_07850W_A, CR_08080W_A, CR_08110W_A, CR_08270W_A, CR_08620C_A, CR_08680C_A, CR_08710W_A, CR_08720W_A, CR_08830W_A, CR_08880C_A, CR_08920W_A, CR_09050C_A, CR_09060W_A, CR_09100C_A, CR_09390C_A, STU2, CR_09810W_A, CR_10190C_A, CR_10260W_A, CR_10310W_A, CR_10640W_A, CSH1, CSI2,
CSO99, CTA3, CTA8, CTA9, CTF5, CTN1, CTR2, CUP2, CWC22, CWH8, CYB2, CYS4, DAD1, DAD2, DAD3, DAD4, DAL1, DAM1, DBF4, DBP3, DIM1, DIP2, DIP5, DJP1, DOA4,
DOS2, DOT1, DPP2, DRG1, DRS1, DUG3, DUR1,2, DUR3, DUR32, DUR4, DUR7, DUT1, DYN1, EAF6, ECM1, ECM21, ECM22, ECM25, ECM38, EFG1, EHD3, ELA1, ELC1, ENA2, ENG1,
ERB1, ERG12, ERG2, ERG3, ERO1, ESA1, ESC4, ESP1, EXM2, EXO1, EXO70, FAA2, FAA2-1, FAA2-3, FAB1, FAD3, FAL1, FAV1, FBP1, FCY23, FDH1, FEN1, FGR13, FGR16, FGR38,
FGR39, FGR41, FGR43, FHL1, FKH2, FLC3, FMO1, FMP27, FRP1, FTR1, FUN31, GAL102, GAP2, GAP4, GAR1, GCD6, GCF1, GCN1, GCN20, GCR3, GCS1, GDE1, GDH2, GEF2, GIG1,
GIN1, GIN4, GLT1, GLY1, GPI7, GPI8, GPM2, GPT1, GPX2, GPX3, GSC1, GSG1, GSL1, GST3, GTT13, GUA1, GUP1, GYP5, HAS1, HAT1, HBR1, HCM1, HGC1, HGT1, HGT12,
HGT13, HGT14, HGT19, HGT2, HHF1, HHF22, HHO1, HHT2, HHT21, HIS3, HMG1, HMO1, HMT1, HMX1, HNM1, HNM4, HOL4, HOM6, HPC2, HSP104, HSP21, HSP30, HSP31, HST1, HTA1,
HTA2, HTA3, HTB1, ICL1, IDP2, IFA21, IFD3, IFD6, IFH1, IFI3, IFK2, IFM3, IML1, IML2, IMP1, INO2, INT1, IRA2, IRE1, IRR1, ISA2, ISC1, IST2, JEN1, JIP5,
KAP120, KAR3, KAR4, KAR9, KEL1, KEM1, KIN3, KIP1, KIP3, KIP4, KNS1, KOG1, KRR1, KSP1, LAP3, LCB2, LCB4, LDG3, LEU4, LIP6, LIP8, LPG20, LRO1, LTE1, LTV1,
LYS142, LYS143, LYS2, LYS21, MAC1, MAD2, MAK32, MAL2, MAL31, MCD1, MCM2, MCM3, MCM6, MDG1, MDM34, MDN1, MEA1, MED10, MED15, MED18, MGM101, MIF2, MIH1, MLH1, MLH3,
MLS1, MLT1, MMS22, MNN11, MNN2, MNN23, MOB2, MODF, MON2, MP65, MPH1, MPP10, MPS1, MRPL37, MRV2, MRV3, MRV4, MRV5, MRV6, MRV8, MSB1, MSB2, MSH2, MSH6, MTO1,
MTW1, MUP1, MVD, MYO2, NAG1, NAG3, NAG4, NAR1, NCR1, NDT80, NGG1, NGT1, NHP6A, NIK1, NIP100, NIP7, NIT2, NMA111, NOC4, NOP4, NOP6, NOT5, NPL3, NRP1, NSA1,
NSA2, NTF2, NTG1, NUF2, NUP188, OFI1, OGG1, OPT2, OPT3, OPT4, OPT7, OPT8, OPY2, ORC1, ORC3, OSM2, OYE2, PBR1, PCL2, PCL7, PDC12, PDC2, PDR16, PDS5, PEP1,
PET127, PEX13, PFK26, PGA11, PGA19, PGA26, PGA30, PGA31, PGA32, PGA34, PGA37, PGA38, PGA4, PGA45, PGA48, PGA50, PGA55, PGA7, PHO100, PHO4, PHO8, PHO89, PHO91, PHR1, PIR32,
PLB3, PLD1, PMC1, POL1, POL2, POL3, POL32, POP3, POP4, POT1, POT1-2, POX1, POX18, PPH3, PRA1, PRB1, PRI2, PRN1, PRN3, PRN4, PRP5, PRP8, PSD1, PSF3, PSP1,
PSY2, PTC1, PTH2, PTR3, PUT4, PWP2, PXA2, PXP2, PZF1, RAC1, RAD10, RAD16, RAD54, RAM2, RAX2, RBD1, RBE1, RBF1, RBT5, RCA1, RCH1, RCL1, REI1, REP1, REX3,
RFG1, RGA2, RGS2, RHB1, RHD1, RHD3, RIA1, RIC1, RIM1, RIM101, RKI1, RMP1, RNR1, RNR3, RNY11, ROA1, ROB1, ROT2, RPA190, RPA34, RPB11, RPB7, RPC10, RPF1, RPG1A,
RPL27A, RPL82, RPM2, RPN1, RPN2, RPN4, RPO41, RPP1, RPR1, RPS27A, RPS42, RPT1, RRD1, RRP15, RRP6, RRP8, RRS1, RSM22, RTA3, RTG1, RTG3, RTT101, SAM2, SAM35, SAP2,
SAP7, SCW11, SDH1, SDS24, SEC2, SEC21, SEC24, SEC34, SEC62, SEN1, SEP7, SET1, SET3, SET6, SFC1, SFI1, SFL2, SFT2, SFU1, SGA1, SGO1, SGS1, SIM1, SIN3, SIZ1,
SKN1, SKN7, SKO1, SKP1, SMC1, SMC2, SMC3, SMC4, SMI1, SNF7, SNQ2, SNT1, SNX4, SOD5, SOD6, SOG2, SPA2, SPC19, SPC34, SPC98, SPE1, SPE2, SPO1, SPO72, SPP1,
SPT10, SPT20, SRD1, SRR1, SRT1, SSK1, SSU81, SSY1, STB3, STB5, STE2, STE3, STP1, SUA71, SUA72, SVF1, SWD1, SWD2, SWE1, SYG1, TAF145, TBF1, TBP1, TCC1, TCO89,
TCP1, TEC1, TEL1, TEM1, TERT, TFA1, TGL99, THI20, TIF35, TKL1, TNA1, TOM1, TOP2, TOR1, TOS4, TPO3, TPO4, TPS2, TRA1, TRM2, TRY2, TRY3, TRY5, TSM1, TSR2,
TTR1, TUB2, TUB4, TUP1, TUS1, TVP18, UBA2, UBA4, UBC8, UBP6, UCF1, UGA1, UGA2, UGA32, UGA33, UPC2, USO5, UTP18, UTP20, VCX1, VID21, VID27, VPS13, VPS16, VPS17,
VPS23, VPS27, VPS34, VPS41, VPS53, WAR1, WOR2, XOG1, XUT1, YCF1, YCG1, YCS4, YHB5, YMC2, YOX1, YPD1, YPT1, YPT53, YPT7, YTM1, YVH1, ZCF17, ZCF2, ZCF23, ZCF24,
ZCF25, ZCF3, ZCF31, ZCF4, ZCF8, ZPR1, ZRT101, tE(UUC)7, tR(CCG)1, tR(CCU)1

RNA-seq analysis - WT vs TF Deletion (indirect evidence; PMID 36696432). Strain SC5314. Condition: Overnight cultures grown in liquid YPD at 30°C with agitation. Cells were inoculated to OD600 of 0.5 in pre-warmed RPMI 1640 + 10% FBS (pH 7.4) and incubated at 37°C with shaking at 60 rpm for 4 h (planktonic hypha-inducing conditions). Genes positively regulated (1631):
AAF1, AAT21, ABC1, ABD1, ABP1, ABP2, ACB1, ACH1, ACO1, ACS1, ACT1, ADAEC, ADH1, ADH2, ADH5, AGA1, AGO1, AHP1, AHP2, AHR1, AKL1, ALD6, ALG1, ALG7, ALG9,
ALP1, ALS1, ALS2, ALS3, ALS4, ALS9, AMS1, ANT1, AOX1, AOX2, APE2, APM1, APM4, APR1, ARD, ARE2, ARF3, ARG1, ARG3, ARH2, ARO10, ARO2, ARO8, ARO80, ARO9,
ARP3, ASC1, ASM3, ASR1, ASR2, ASR3, ATC1, ATG1, ATG15, ATO1, ATO10, ATO2, ATO9, ATP9, AUR1, AVT1, AVT4, AVT7, AYR2, BAT21, BBC1, BCR1, BEM1, BEM2, BGL2,
BGL22, BIG1, BIO2, BLP1, BMT3, BMT5, BMT7, BMT8, BNA4, BNR1, BRG1, BUB3, BUD14, BUL1, BUL4, C1_00200C_A, C1_00210C_A, C1_00270W_A, C1_00310W_A, C1_00420W_A, ATG18, C1_00660C_A, C1_00830W_A, C1_00920W_A, C1_01040W_A,
GAC1, C1_01190C_A, C1_01210W_A, C1_01220C_A, C1_01290C_A, C1_01300W_A, C1_01360C_A, C1_01400C_A, C1_01460W_A, C1_01470W_A, C1_01510W_A, C1_01890C_A, C1_01900C_A, C1_01930W_A, C1_02000W_A, C1_02040C_A, C1_02060W_A, ATG5, C1_02220C_A, C1_02240W_A, C1_02270C_A, PMP5, C1_02730W_A, C1_02770W_A, C1_02780W_A,
C1_02970W_A, C1_03050W_A, TCB3, C1_03150C_A, C1_03170C_A, C1_03240W_A, C1_03330C_A, C1_03400W_A, SIP3, C1_03490W_A, C1_03510C_A, C1_03600W_A, C1_03720C_A, C1_03750W_A, C1_04150C_A, BST1, C1_04200C_A, C1_04430C_A, C1_04440W_A, C1_04460C_A, C1_04470C_A, C1_04530C_A, C1_04580C_A, C1_04590W_A, C1_04620W_A,
C1_04700C_A, C1_04780C_A, C1_04860W_A, C1_04910C_A, C1_05010C_A, C1_05250W_A, C1_05280W_A, C1_05370C_A, C1_05440C_A, C1_05630C_A, C1_05670W_A, C1_05750C_A, C1_05890W_A, C1_05920W_A, C1_05950C_A, C1_05980W_A, C1_06160W_A, C1_06200W_A, C1_06600W_A, C1_06660W_A, C1_06670W_A, C1_06700W_A, C1_06920C_A, C1_06970C_A, C1_07040C_A,
C1_07050C_A, C1_07060C_A, C1_07160C_A, C1_07220W_A, C1_07440W_A, C1_07530W_A, C1_07590C_A, C1_07640C_A, C1_07650W_A, C1_08110W_A, OSH2, C1_08240C_A, C1_08530W_A, YPK1, C1_08680C_A, C1_08770W_A, C1_08800W_A, C1_08900W_A, C1_09000W_A, C1_09060C_A, MNN47, C1_09210C_A, C1_09220W_A, C1_09310C_A, EFR3,
C1_09430W_A, C1_09610W_A, C1_09650W_A, C1_09780C_A, C1_09840C_A, C1_10090C_A, C1_10110W_A, C1_10280C_A, C1_10310W_A, C1_10350C_A, C1_10420C_A, C1_10510W_A, C1_10520W_A, C1_10560C_A, TCB1, C1_10710C_A, C1_10730W_A, C1_10820C_A, C1_10840C_A, C1_10980W_A, C1_11200W_A, C1_11250W_A, C1_11270W_A, C1_11280W_A, C1_11320C_A,
C1_11510C_A, C1_11530C_A, C1_11580W_A, C1_11670W_A, C1_11730W_A, C1_11770C_A, C1_11850W_A, C1_11950W_A, C1_12140W_A, C1_12170C_A, C1_12470W_A, MMS2, C1_12700W_A, C1_12830C_A, C1_12900W_A, C1_12920C_A, C1_13100W_A, C1_13190W_A, C1_13330C_A, ZMS1, APL1, C1_14060W_A, C1_14170W_A, C1_14190C_A, C2_00230W_A,
C2_00360C_A, C2_00490W_A, C2_00510W_A, C2_00540W_A, C2_00620C_A, C2_00630C_A, C2_00690W_A, C2_00740C_A, C2_00760C_A, C2_00770W_A, C2_00860C_A, C2_00940W_A, C2_01340W_A, C2_01530C_A, C2_01540W_A, C2_01650W_A, C2_01660C_A, C2_01930C_A, ZRT3, ZRC1, C2_02220C_A, C2_02230C_A, C2_02390W_A, C2_02410W_A, MUD2,
C2_02820C_A, C2_02840C_A, C2_02870W_A, ERI1, C2_02920W_A, C2_02930C_A, C2_02960C_A, C2_03020C_A, C2_03140C_A, C2_03360W_A, C2_03420C_A, C2_03530W_A, MNN42, C2_04000C_A, C2_04180C_A, C2_04300C_A, C2_04330C_A, C2_04410W_A, C2_04430W_A, C2_04440W_A, C2_04450W_A, C2_04480W_A, C2_04490W_A, C2_04750W_A, C2_05040C_A,
C2_05170W_A, C2_05570C_A, C2_05580W_A, C2_05590C_A, OSH4, C2_05770W_A, C2_05820W_A, C2_05860C_A, C2_05990C_A, C2_06320W_A, C2_06430C_A, C2_06440C_A, C2_06570C_A, C2_06630C_A, C2_06990W_A, C2_07010W_A, HSH49, C2_07140W_A, C2_07180W_A, C2_07220W_A, C2_07240C_A, C2_07290W_A, C2_07390C_A, C2_07410W_A, C2_07420W_A,
C2_07630C_A, C2_07640W_A, C2_07650C_A, C2_07710W_A, C2_07720C_A, C2_07760W_A, C2_08090W_A, C2_08100W_A, C2_08160C_A, C2_08170W_A, C2_08330W_A, C2_08390W_A, C2_08450W_A, IRF1, C2_08950W_A, C2_08960C_A, C2_09050C_A, RHA1, C2_09510C_A, C2_09590C_A, C2_09670C_A, C2_09780C_A, C2_09800C_A, C2_09810C_A, C2_09820W_A,
C2_09860C_A, C2_09880C_A, C2_09980W_A, C2_10130W_A, C2_10160W_A, C2_10320C_A, C2_10720C_A, C2_10740C_A, ORC2, C2_10790C_A, C2_10820C_A, C2_10830W_A, C3_00120W_A, C3_00130C_A, C3_00150W_A, C3_00230C_A, C3_00300W_A, C3_00360W_A, C3_00590W_A, C3_00630W_A, C3_00640W_A, C3_00790W_A, EIS1, C3_00890C_A, C3_01020W_A,
C3_01130C_A, C3_01180C_A, C3_01420C_A, C3_01540W_A, C3_01590W_A, C3_01670W_A, C3_01690W_A, C3_01720C_A, C3_01800C_A, C3_01820W_A, C3_01940C_A, C3_02080W_A, C3_02090C_A, PSP2, C3_02250C_A, C3_02270W_A, C3_02330C_A, C3_02630C_A, C3_02720W_A, C3_02750W_A, C3_02790W_A, NSG2, WSS1, C3_03020W_A, C3_03080W_A,
C3_03210W_A, C3_03230C_A, MSL5, C3_03370C_A, C3_03410C_A, C3_03460C_A, C3_03680W_A, C3_03980C_A, C3_04130W_A, C3_04170W_A, C3_04260W_A, C3_04310C_A, C3_04330C_A, C3_04350C_A, C3_04410C_A, C3_04420W_A, C3_04720C_A, C3_04780C_A, C3_04790W_A, C3_04800C_A, C3_05150W_A, C3_05280C_A, C3_05320W_A, C3_05410W_A, C3_05550C_A,
C3_05760W_A, C3_05880C_A, HAL3, C3_05990C_A, C3_06140W_A, C3_06170C_A, C3_06260C_A, C3_06280W_A, C3_06400C_A, C3_06490W_A, C3_06660C_A, C3_06670C_A, C3_06700C_A, C3_06710W_A, C3_06830C_A, C3_06860C_A, C3_06940W_A, C3_07100C_A, C3_07290W_A, C3_07330W_A, C3_07370W_A, C3_07400W_A, C3_07430W_A, C3_07450C_A, EVP1,
C3_07490W_A, RAD4, C3_07700W_A, C3_07740W_A, C3_07770C_A, C3_07940W_A, C4_00050W_A, C4_00070C_A, C4_00080C_A, C4_00170W_A, C4_00190W_A, C4_00250W_A, C4_00260W_A, C4_00410W_A, C4_00610W_A, C4_00680W_A, C4_00840W_A, C4_00860C_A, C4_00880W_A, C4_01220C_A, C4_01230C_A, C4_01300W_A, C4_01310W_A, C4_01760W_A, C4_01800W_A,
C4_01830C_A, C4_01840C_A, C4_01860C_A, C4_02150C_A, C4_02170C_A, C4_02340W_A, C4_02570C_A, C4_02620C_A, C4_02690W_A, C4_02720C_A, C4_02740W_A, C4_02920W_A, C4_02930W_A, C4_03000C_A, C4_03130W_A, C4_03150W_A, C4_03200C_A, C4_03300C_A, C4_03370C_A, C4_03480C_A, C4_03500C_A, C4_03720C_A, C4_04250W_A, C4_04330C_A, C4_04380C_A,
SAK1, OMA1, C4_04560C_A, C4_04660C_A, C4_04670C_A, C4_04760C_A, C4_04800W_A, C4_04860W_A, C4_04980W_A, C4_05080C_A, C4_05200C_A, PIS1, C4_05250W_A, C4_05350W_A, C4_05390W_A, C4_05440C_A, C4_05580C_A, SEG1, C4_05790W_A, C4_05800C_A, C4_05870C_A, C4_05900C_A, C4_05980C_A, C4_06230C_A, C4_06420W_A,
C4_06680C_A, C4_06730C_A, C4_06740C_A, C4_06810C_A, MNN46, C4_07210W_A, C4_07220C_A, C5_00040C_A, C5_00060C_A, C5_00080C_A, C5_00090C_A, C5_00100C_A, C5_00130C_A, C5_00140C_A, C5_00150C_A, C5_00390C_A, C5_00800C_A, C5_01070C_A, C5_01230C_A, C5_01290C_A, C5_01420W_A, C5_01440C_A, C5_01590W_A, C5_01880C_A, INP54,
DOP1, C5_02110W_A, C5_02140C_A, PRE4, C5_02330W_A, OPY1, SRG1, C5_02500C_A, C5_02510C_A, C5_02520W_A, C5_02560C_A, C5_02690W_A, C5_02810W_A, C5_02820C_A, C5_02920W_A, C5_03140C_A, C5_03260C_A, C5_03430W_A, C5_03480C_A, C5_03490C_A, C5_03510C_A, C5_03710C_A, C5_03780C_A, C5_03930C_A, C5_03960W_A,
C5_03970W_A, C5_04050W_A, C5_04320C_A, C5_04350C_A, C5_04360C_A, C5_04380C_A, C5_04420W_A, C5_04470C_A, C5_04940W_A, C5_05000C_A, C5_05020C_A, C5_05040W_A, C5_05200C_A, C5_05210W_A, C5_05360C_A, C5_05440C_A, C5_05460C_A, C5_05510C_A, C6_00080C_A, C6_00240C_A, C6_00270W_A, C6_00290W_A, C6_00310W_A, C6_00540W_A, C6_00710W_A,
C6_00800C_A, C6_00810C_A, GPX31, C6_00890W_A, AIP5, C6_00930C_A, C6_01400W_A, C6_01420C_A, C6_01460C_A, PMP1, C6_01940W_A, SLM2, C6_02090C_A, C6_02140W_A, C6_02200C_A, C6_02210W_A, C6_02410W_A, C6_02450W_A, C6_02580W_A, C6_02620C_A, C6_02640C_A, C6_02650C_A, C6_02660C_A, C6_02720C_A, C6_02810C_A,
C6_02980C_A, C6_03050C_A, C6_03070C_A, C6_03090W_A, C6_03180C_A, C6_03240W_A, C6_03260W_A, C6_03310W_A, C6_03320W_A, C6_03430C_A, C6_03460W_A, C6_03520C_A, C6_03800C_A, C6_03880W_A, C6_03960W_A, C6_04100W_A, C6_04140C_A, C6_04280W_A, C6_04400W_A, C6_04410C_A, C6_04420W_A, C6_04440C_A, C6_04480C_A, C6_04530C_A, C6_04560W_A,
C6_04650W_A, C7_00130W_A, C7_00140C_A, C7_00150W_A, C7_00190W_A, C7_00210C_A, C7_00230W_A, C7_00260C_A, C7_00300W_A, C7_00350C_A, C7_00410C_A, C7_00610C_A, C7_00630C_A, C7_00830C_A, GDA100, KEX1, C7_01000C_A, C7_01040C_A, C7_01050W_A, MSC3, C7_01170C_A, C7_01230C_A, C7_01390W_A, C7_01430C_A, C7_01500W_A,
C7_01510W_A, C7_01700W_A, C7_01940C_A, C7_01990C_A, C7_02420C_A, C7_02430C_A, C7_02540W_A, C7_02600C_A, C7_02610C_A, C7_02850W_A, DOA10, C7_02920W_A, C7_03030W_A, C7_03280C_A, C7_03310W_A, C7_03480W_A, C7_03500W_A, C7_03560W_A, C7_03580C_A, C7_03590C_A, C7_03680W_A, C7_04000W_A, C7_04090C_A, C7_04210C_A, C7_04240C_A,
C7_04260W_A, C7_04310C_A, C7_04320W_A, C7_04340C_A, CAG1, CAK1, CAM1, CAR1, CAR2, CAS4, CAT2, CBP1, CBR1, CCH1, CCR4, CCT6, CCT8, CCW14, CDC10, CDC11, CDC12, CDC13, CDC15, CDC19, CDC3,
CDC37, CDC4, CDC48, CDC60, CDG1, CDR1, CDR11, CDR2, CDR3, CDR4, CDS1, CEK1, CEK2, CEX1, CFL11, CFL5, CGR1, CHA1, CHK1, CHO1, CHS3, CHS4, CHS5, CIP1, CIS2,
CIT1, CKS1, CLA4, CLG1, CLN3, CMD1, CMK1, CMK2, CNH1, CNS1, CNT, COI1, COQ6, CPH1, CPH2, CPP1, CPY1, CRC1, CRG1, CRH11, CRH12, CRL1, CRN1, CRP1, CR_00060C_A,
CR_00090C_A, CR_00130C_A, CR_00290W_A, CR_00350W_A, CR_00470W_A, CR_00910W_A, CR_01080W_A, CR_01090W_A, TAF10, CR_01130W_A, CR_01170W_A, CR_01280C_A, CR_01440C_A, CR_01720W_A, BIO4, BIO3, CR_02060W_A, FRK1, CR_02260C_A, CR_02300C_A, CR_02380C_A, CR_02390W_A, CR_02470W_A, CR_02570C_A, CR_02770C_A,
CR_02800C_A, ATG13, CR_03260W_A, CR_03410W_A, CR_03440W_A, CR_03520C_A, CR_03540W_A, CR_03580C_A, CR_03620C_A, CR_04120C_A, ARP5, CR_04220C_A, CR_04330W_A, CR_04390C_A, CR_04490C_A, CR_04680C_A, CR_04730W_A, CR_04820W_A, CR_04920W_A, CR_05330W_A, CR_05440W_A, CR_05700C_A, CR_05710C_A, CR_05750W_A, CR_05760C_A,
CR_05800C_A, CR_05880W_A, VPS75, CR_05900W_A, CR_06040W_A, CR_06070W_A, CR_06100C_A, CR_06170W_A, CR_06250W_A, CR_06260W_A, CR_06270W_A, HRD1, CR_06500C_A, CR_06510W_A, YBH3, CR_06570C_A, CR_06600C_A, ICE2, CR_06930W_A, CR_07080W_A, CR_07140C_A, CR_07160C_A, CR_07190W_A, CR_07220C_A, CR_07250C_A,
CR_07350W_A, CR_07480W_A, CR_07830C_A, CR_07920W_A, CR_08000C_A, CR_08040W_A, CR_08430W_A, CR_08450C_A, CR_08550W_A, UBC9, CR_08640C_A, CR_08670C_A, CR_08680C_A, CR_09010C_A, CR_09060W_A, CR_09070C_A, CR_09090C_A, CR_09110C_A, CR_09140C_A, CR_09190C_A, CR_09240C_A, CR_09330C_A, UBC7, CR_09440C_A, CR_09460C_A,
CR_09530C_A, CR_09560C_A, CR_09570W_A, CR_09580C_A, CR_09610C_A, CR_09930W_A, PPP1, CR_10510W_A, VPS3, CR_10600C_A, CR_10610C_A, CR_10800C_A, CR_10810C_A, CSA1, CSH1, CSP37, CSR1, CST5, CTA3, CTA6, CTF1, CTM1, CTN1, CTN3, CTR1,
CUE5, CUP1, CUP5, CYB5, CYP1, CYP5, CYS3, CYS4, CZF1, DAC1, DAK2, DAO1, DAP1, DCC1, DCK1, DCK2, DCP2, DDI1, DDR48, DED81, DEF1, DEM1, DES1, DFG16, DIP5,
DIT2, DLD1, DOG1, DOT5, DOT6, DPM1, DPM2, DPM3, DPP3, DPS1-1, DUG3, DUR1,2, DUR3, EAP1, ECE1, ECI1, ECM3, ECM33, ECM331, ECM4, ECM7, EFG1, EFT2, EHD3, EHT1,
EMC9, EMP24, ENO1, ERG1, ERG10, ERG11, ERG2, ERG24, ERG251, ERG26, ERG27, ERG28, ERG3, ERG4, ERG5, ERG7, ERG8, ERG9, ERP5, ERV29, ERV46, ESS1, EST3, EXG2, FAA2,
FAA21, FAD2, FAR1, FAS1, FAS2, FAV1, FAV2, FAV3, FBA1, FCR1, FCY2, FDH1, FDH3, FET31, FET34, FET99, FGR23, FGR24, FGR27, FGR32, FGR34, FGR38, FGR51, FLC1, FLO9,
FLU1, FMA1, FMO1, FMO2, FOX2, FPG1, FRE30, FRE7, FRP2, FRP3, FRP6, FRS1, FTH1, FTR1, FTR2, FUN12, GAC2, GAD1, GAL1, GAL10, GAL4, GAP4, GBP2, GCA1, GCA2,
GCN2, GCN4, GCY1, GDB1, GDH2, GDI1, GFA1, GGA2, GIT1, GIT3, GLC3, GLG2, GLK1, GLK4, GLO1, GLO2, GLO3, GLX3, GLY1, GND1, GNP1, GPA2, GPD2, GPH1, GPI1,
GPM1, GPM2, GPR1, GPX1, GPX2, GPX3, GRE2, GRE3, GRP2, GRR1, GRS1, GSC1, GSL1, GST2, GSY1, GTT1, GTT13, GUT2, GYP1, GYP5, HAC1, HAL21, HAS1, HEM1, HEM13,
HET1, HEX1, HEX3, HGC1, HGT1, HGT12, HGT13, HGT18, HGT19, HGT2, HGT6, HGT7, HGT8, HHT1, HIP1, HIS1, HIS4, HIS7, HIT1, HLJ1, HMI1, BIO5, HNT1, HOG1, HOL2,
HOL4, HPA2, HPD1, HRK1, HRQ2, HRR25, HRT2, HSE1, HSM3, HSP104, HSP12, HSP21, HSP70, HSP78, HWP1, HWP2, HXK2, HXT5, HYR1, HYR3, HYR4, IAH1, ICL1, IDI1, IFA14,
IFA21, IFE1, IFE2, IFF11, IFF4, IFF5, IFG3, IFI3, IFM3, IFR1, IHD1, IHD2, ILS1, ILV1, ILV2, IML2, INN1, INO1, INP51, IPK2, IPP1, IPT1, IQG1, IRA2, IRO1,
ISN1, IST2, ITR1, KAP120, KAR9, KCH1, KEL1, KEX2, KGD1, KIN2, KIP4, KIS2, KRE1, KRE30, KRE5, KRE6, KRE9, KSP1, KTI12, LAB5, LAP3, LAP41, LCB2, LEU42, LIG4,
LIP1, LIP7, LIP8, LKH1, LMO1, LPD1, LPG20, LPI9, LRO1, LSC2, LSP1, LYS1, LYS14, LYS143, MAC1, MAE1, MAL2, MAL31, MCA1, MCD4, MSC7, MDG1, MDH1, MDH1-3, MDL1,
MDR1, MEP2, MES1, MET15, MET2, MEX67, MFALPHA, MGM101, MHP1, MID1, MKC1, MKK2, MLC1, MLS1, MLT1, MNL1, MNN1, MNN12, MNN14, MNN15, MNN22, MNN24, MNN4, MNN45, MNR2,
MNT1, MNT2, MNT4, MOB2, MOH1, MP65, MRF1, MRP8, MRR2, MRV4, MSB1, MSB2, MSO1, MSS4, MTLALPHA1, MUC1, MUM2, MYO2, NAB3, NAG1, NAG3, NAG6, NAT4, NAT5, NCE102,
NCP1, NCR1, NDE1, NTH1, NUP159, OCH1, OFR1, OLE1, OLE2, OP4, OPT2, OPT4, OPT6, OPY2, ORC4, ORF298, OSM1, OST1, OYE22, OYE23, OYE32, PAN1, PCK1, PCL1, PDB1,
PDC11, PDC12, PDE2, PDK2, PDR17, PDX1, PDX3, PEP1, PEP12, PEP3, PEX11, PEX19, PFK1, PFK2, PFY1, PGA10, PGA17, PGA18, PGA23, PGA25, PGA4, PGA43, PGA44, PGA45, PGA52,
PGA54, PGA56, PGA60, PGA61, PGA62, PGA63, PGI1, PGK1, PGM2, PHM7, PHO113, PHO15, PHR1, PHR2, PHR3, PIF1, PIL1, PIN3, PKH3, PLB1, PLB2, PLB3, PLB4.5, PLB5, PLC1,
PLD1, PMC1, PMR1, PMT4, PMT6, PNG2, PNP1, POL93, POR1, POS5, POT1, POX1, POX1-3, PPZ1, PRA1, PRB1, PRC2, PRC3, PRD1, PRK1, PRO3, PRP22, PRY1, PSA2, PSD2,
